Pathway figure: Innate immune responses by Yersinia type III secretion system translocators and effectors
Paper: Modulation of innate immune responses by Yersinia type III secretion system translocators and effectors. James B. Bliska, et al. Cell Microbiol. ;15(10):1622-1631. PMC3788085, Fig. 1
Text mining of the figure suggests these Homo sapiens genes: IKBKB, TNF, ACTG1, ACTB, MAP2K4, ACTA2, RHOD, ACTA1, CXCL8, ACTG2, CHUK, IKBKG, MAP2K5, ACTC1, MAP2K7, MAP2K6, MAP2K3

Caption: (A) In epithelial cells, the major pathway that stimulates host gene expression following translocon insertion results from activation of Rho GTPases. Invasin-β1 integrin signaling cooperates with translocon insertion to activate Rho. Activated Rho stimulates actin polymerization, leading to pore formation. Two possible pathways of pore formation are shown, one leading to opening of translocons and the other leading to opening of host-derived pores. YopE and YopT directly inhibit Rho. YopH and YopJ inhibit steps in the gene expression response pathway downstream of Rho. (B) In macrophages, insertion of translocons leading to perturbation of the plasma membrane or translocation of a PAMP are alternative but not mutually exclusive pathways leading to host gene expression and production of TNFα. YopJ dampens TNFα expression, suggesting that direct YopJ targets such as MAP kinase kinases (MAPKK) or IκB kinases (IKK) transmit signals in the gene expression response pathway.
